Klra5 (MGI:MGI:101903)
Organism: Mus musculus
Type: Gene Ontology causal activity model

Other statements:
- Klra5 (located in plasma membrane) [author statement supported by traceable reference: PMID 11290784]